Pathway figure: Radiogenomics of congenital brain malformations: Linking embryology, genetics, and imaging
Paper: Radiogenomics of congenital brain malformations: Linking embryology, genetics, and imaging. Jehan AlRayahi, et al. Neuroradiology. 2026 Feb 11;68(5). PMC13216138, F6

Caption: MAP Kinase pathway
